A KEGG ortholog group

Functional classification:
KEGG Orthology (KO) > Brite Hierarchies > Protein families: metabolism > Peptidases and inhibitors
Peptidases and inhibitors > Serine peptidases > Family S33

Name of this ortholog: abhydrolase domain-containing protein 4
KEGG ortholog K13698
Symbol: ABHD4

Genes in model organisms:
Homo sapiens (human): ABHD4
Mus musculus (house mouse): Abhd4
Drosophila melanogaster (fruit fly): puml
Rattus norvegicus (rat): Abhd4
Danio rerio (zebrafish): abhd4

References:
Simon GM and Cravatt BF. Endocannabinoid biosynthesis proceeding through glycerophospho-N-acyl ethanolamine and a role for alpha/beta-hydrolase 4 in this pathway. J Biol Chem 281:26465-72 (2006) PMID:16818490
